Pathway: LPS lipid A biosynthesis
Organism: Streptococcus gordonii (strain Challis / ATCC 35105 / BCRC 15272 / CH1 / DL1 / V288)

Class: Bacterial outer membrane biogenesis

Member: Bifunctional protein GlmU, gene glmU (SGO_1469), UniProt A8AY88, EC 2.7.7.23, 2.3.1.157
  alpha-D-glucosamine 1-phosphate + acetyl-CoA = N-acetyl-alpha-D-glucosamine 1-phosphate + CoA + H(+) [RHEA:13725]
  N-acetyl-alpha-D-glucosamine 1-phosphate + UTP + H(+) = UDP-N-acetyl-alpha-D-glucosamine + diphosphate [RHEA:13509]
  Cofactors: Mg(2+)
  Location: Cytoplasm
  Function: Catalyzes the last two sequential reactions in the de novo biosynthetic pathway for UDP-N-acetylglucosamine (UDP-GlcNAc). The C-terminal domain catalyzes the transfer of acetyl group from acetyl coenzyme A to glucosamine-1-phosphate (GlcN-1-P) to produce N-acetylglucosamine-1-phosphate (GlcNAc-1-P), which is converted into UDP-GlcNAc by the transfer of uridine 5-monophosphate (from uridine 5-triphosphate), a reaction catalyzed by the N-terminal domain.
  Evidence for the pathway: by sequence model
